Reaction: GDP + 3 H(+) + alpha-D-Man-(1->3)-beta-D-Man-(1->4)-beta-D-GlcNAc-(1->4)-alpha-D-GlcNAc-diphosphodolichol = GDP-alpha-D-mannose + beta-D-Man-(1->4)-beta-D-GlcNAc-(1->4)-alpha-D-GlcNAc(PP-Dol)
Mass and charge balanced.
Compounds:
- GDP (MNXM1103285; chebi:58189), C10H12N5O11P2, charge -3, SMILES NC1=NC2=C(N=CN2[C@@H]2O[C@H](COP(=O)([O-])OP(=O)([O-])[O-])[C@@H](O)[C@H]2O)C(=O)N1
- H(+) (MNXM1; mnx:PROTON), H, charge 1, SMILES [H+]
- alpha-D-Man-(1->3)-beta-D-Man-(1->4)-beta-D-GlcNAc-(1->4)-alpha-D-GlcNAc-diphosphodolichol (MNXM726443; chebi:132510), C53H90N2O27P2, charge -2, SMILES CC(=O)N[C@H]1[C@H](O[C@H]2[C@H](O)[C@@H](NC(C)=O)[C@@H](OP(=O)([O-])OP(=O)([O-])OCCC(C)CC/C=C(/C)CC/C=C(\C)CC/C=C(\C)CCC=C(C)C)O[C@@H]2CO)O[C@H](CO)[C@@H](O[C@@H]2O[C@H](CO)[C@@H](O)[C@H](O[C@H]3O[C@H](CO)[C@@H](O)[C@H](O)[C@@H]3O)[C@@H]2O)[C@@H]1O
- GDP-alpha-D-mannose (MNXM1104188; chebi:57527), C16H23N5O16P2, charge -2, SMILES NC1=NC2=C(N=CN2[C@@H]2O[C@H](COP(=O)([O-])OP(=O)([O-])O[C@H]3O[C@H](CO)[C@@H](O)[C@H](O)[C@@H]3O)[C@@H](O)[C@H]2O)C(=O)N1
- beta-D-Man-(1->4)-beta-D-GlcNAc-(1->4)-alpha-D-GlcNAc(PP-Dol) (MNXM726557; chebi:229626), C47H82N2O22P2, charge 0, SMILES CC(=O)N[C@H]1[C@H](O[C@H]2[C@H](O)[C@@H](NC(C)=O)[C@@H](OP(=O)(O)OP(=O)(O)OCCC(C)CC/C=C(/C)CC/C=C(\C)CC/C=C(\C)CCC=C(C)C)O[C@@H]2CO)O[C@H](CO)[C@@H](O[C@@H]2O[C@H](CO)[C@@H](O)[C@H](O)[C@@H]2O)[C@@H]1O

The same reaction in each source database:
- KEGG: GDP-mannose + beta-D-Mannosyldiacetylchitobiosyldiphosphodolichol <=> GDP + alpha-D-Mannosyl-beta-D-mannosyl-diacetylchitobiosyldiphosphodolichol

Names: GDPmannose:glycolipid 1,3-alpha-D-mannosyltransferase; GDP-Man:Man1GlcNAc2-PP-dolichol alpha-1,3-mannosyltransferase
EC numbers: 2.4.1.132 (GDP-Man:Man1GlcNAc2-PP-dolichol alpha-1,3-mannosyltransferase)
Source identifiers: KEGG R05002
MetaNetX MNXR149100
